Biosynthesis of siderophore group nonribosomal peptides in Streptomyces albus J1074
Subsystem of Salb-GEM, a genome-scale metabolic model of Streptomyces albus J1074. It holds 2 reactions and 2 genes.
The model file names no subsystems; reactions are grouped by the subsystem or pathway that their identifiers have in BiGG, VMH, KEGG or MetaCyc, so a group may be only a fragment of its pathway.

- H2O + Isochorismate <-> Pyruvate + (2S,3S)-2,3-Dihydro-2,3-dihydroxybenzoate in the cytoplasm. Isochorismate pyruvate-hydrolase (EC 3.3.2.1), encoded by XNR_0597. Additional reactions based on new genes from KEGG
- NAD+ + (2S,3S)-2,3-Dihydro-2,3-dihydroxybenzoate <-> H+ + NADH + 2,3-Dihydroxybenzoate in the cytoplasm. 2,3-dihydro-2,3-dihydroxybenzoate:NAD+ oxidoreductase (EC 1.3.1.28), encoded by XNR_0596. Additional reactions based on new genes from KEGG

Genes: XNR_0596, XNR_0597